Organism: Homo sapiens

Ligands in cell-cell communication lists:
- SDC1 (Syndecan-1): listed by CellChatDB v2, CellPhoneDB v5, ConnectomeDB2025, ICELLNET v2, OmniPath ligrecextra; ADGRA signalling; cell-cell contact; Signaling by Syndecan; ligand-receptor; Adhesion GPCR; PMID 31462748, 30477585
- SDC2 (Syndecan-2): listed by CellChatDB v2, CellPhoneDB v5, ConnectomeDB2025, ICELLNET v2, OmniPath ligrecextra; ADGRA signalling; cell-cell contact; Signaling by Syndecan; ligand-receptor; Adhesion GPCR; PMID 31462748, 30477585
- ITGAV+ITGB3: listed by CellChatDB v2, CellPhoneDB v5, ICELLNET v2, OmniPath ligrecextra; ADGRA signalling; cell-cell contact; Signaling by Integrin; ligand-receptor; Cell adhesion: Adhesion GPCR; PMID 31462748, 16982628, 28968187
- WNT7B (Protein Wnt-7b): listed by Cellinker (via LIANA), ConnectomeDB2025, LIANA consensus, NicheNet v2; PMID 28289266, 30304675
- HAPLN1 (Hyaluronan and proteoglycan link protein 1): listed by Cellinker (via LIANA), LIANA consensus, NicheNet v2
- WNT7A (Protein Wnt-7a): listed by Cellinker (via LIANA), ConnectomeDB2025, LIANA consensus; PMID 28289266, 30304675
- SIGLEC9 (Sialic acid-binding Ig-like lectin 9): listed by Cellinker (via LIANA), NicheNet v2
- 24-Epibrassinolide: listed by MetaLinksDB; metabolite binding; score 360
- ADP: listed by MetaLinksDB; metabolite binding; score 360
- Adenosine triphosphate: listed by MetaLinksDB; metabolite binding; score 413
- Glycerol: listed by MetaLinksDB; metabolite binding; score 224
- L-Fucose: listed by MetaLinksDB; metabolite binding; score 345
- PG(16:0/18:0): listed by MetaLinksDB; metabolite binding; score 370
- Polyethylene glycol: listed by MetaLinksDB; metabolite binding; score 413
- Sodium: listed by MetaLinksDB; metabolite binding; score 286

Receptor: ADGRA2
Protein name: Adhesion G protein-coupled receptor A2